RHEA:35251: alpha-Kdo-(2->4)-alpha-Kdo-(2->6)-lipid A (E. coli)(in) + ATP + H2O = alpha-Kdo-(2->4)-alpha-Kdo-(2->6)-lipid A (E. coli)(out) + ADP + phosphate + H(+)

Participants:
- alpha-Kdo-(2->4)-alpha-Kdo-(2->6)-lipid A (E. coli) [(Kdo)2-lipid A(6−) (E. coli)] (inside): CHEBI:58540; formula C110H196N2O39P2, charge -6; SMILES CCCCCCCCCCCCCC(=O)O[C@H](CCCCCCCCCCC)CC(=O)O[C@@H]1[C@@H](NC(=O)C[C@@H](CCCCCCCCCCC)OC(=O)CCCCCCCCCCC)[C@H](OC[C@H]2O[C@H](OP(=O)([O-])[O-])[C@H](NC(=O)C[C@H](O)CCCCCCCCCCC)[C@@H](OC(=O)C[C@H](O)CCCCCCCCCCC)[C@@H]2O)O[C@H](CO[C@]2(C(=O)[O-])C[C@@H](O[C@]3(C(=O)[O-])C[C@@H](O)[C@@H](O)[C@@H]([C@H](O)CO)O3)[C@@H](O)[C@@H]([C@H](O)CO)O2)[C@H]1OP(=O)([O-])[O-]
- ATP [ATP(4−)]: CHEBI:30616; formula C10H12N5O13P3, charge -4; SMILES Nc1ncnc2c1ncn2[C@@H]1O[C@H](COP(=O)([O-])OP(=O)([O-])OP(=O)([O-])[O-])[C@@H](O)[C@H]1O
- H2O [water]: CHEBI:15377; formula H2O, charge 0; SMILES O
- alpha-Kdo-(2->4)-alpha-Kdo-(2->6)-lipid A (E. coli) [(Kdo)2-lipid A(6−) (E. coli)] (outside): CHEBI:58540; formula C110H196N2O39P2, charge -6; SMILES CCCCCCCCCCCCCC(=O)O[C@H](CCCCCCCCCCC)CC(=O)O[C@@H]1[C@@H](NC(=O)C[C@@H](CCCCCCCCCCC)OC(=O)CCCCCCCCCCC)[C@H](OC[C@H]2O[C@H](OP(=O)([O-])[O-])[C@H](NC(=O)C[C@H](O)CCCCCCCCCCC)[C@@H](OC(=O)C[C@H](O)CCCCCCCCCCC)[C@@H]2O)O[C@H](CO[C@]2(C(=O)[O-])C[C@@H](O[C@]3(C(=O)[O-])C[C@@H](O)[C@@H](O)[C@@H]([C@H](O)CO)O3)[C@@H](O)[C@@H]([C@H](O)CO)O2)[C@H]1OP(=O)([O-])[O-]
- ADP [ADP(3−)]: CHEBI:456216; formula C10H12N5O10P2, charge -3; SMILES Nc1ncnc2c1ncn2[C@@H]1O[C@H](COP(=O)([O-])OP(=O)([O-])[O-])[C@@H](O)[C@H]1O
- phosphate [hydrogenphosphate]: CHEBI:43474; formula HO4P, charge -2; SMILES O=P([O-])([O-])O
- H(+) [hydron]: CHEBI:15378; formula H, charge 1; SMILES [H+]
Reaction SMILES (left to right): CCCCCCCCCCCCCC(=O)O[C@H](CCCCCCCCCCC)CC(=O)O[C@@H]1[C@@H](NC(=O)C[C@@H](CCCCCCCCCCC)OC(=O)CCCCCCCCCCC)[C@H](OC[C@H]2O[C@H](OP(=O)([O-])[O-])[C@H](NC(=O)C[C@H](O)CCCCCCCCCCC)[C@@H](OC(=O)C[C@H](O)CCCCCCCCCCC)[C@@H]2O)O[C@H](CO[C@]2(C(=O)[O-])C[C@@H](O[C@]3(C(=O)[O-])C[C@@H](O)[C@@H](O)[C@@H]([C@H](O)CO)O3)[C@@H](O)[C@@H]([C@H](O)CO)O2)[C@H]1OP(=O)([O-])[O-].NC1=NC=NC2=C1N=CN2[C@@H]1O[C@H](COP(=O)([O-])OP(=O)([O-])OP(=O)([O-])[O-])[C@@H](O)[C@H]1O.[H]O[H]>>CCCCCCCCCCCCCC(=O)O[C@H](CCCCCCCCCCC)CC(=O)O[C@@H]1[C@@H](NC(=O)C[C@@H](CCCCCCCCCCC)OC(=O)CCCCCCCCCCC)[C@H](OC[C@H]2O[C@H](OP(=O)([O-])[O-])[C@H](NC(=O)C[C@H](O)CCCCCCCCCCC)[C@@H](OC(=O)C[C@H](O)CCCCCCCCCCC)[C@@H]2O)O[C@H](CO[C@]2(C(=O)[O-])C[C@@H](O[C@]3(C(=O)[O-])C[C@@H](O)[C@@H](O)[C@@H]([C@H](O)CO)O3)[C@@H](O)[C@@H]([C@H](O)CO)O2)[C@H]1OP(=O)([O-])[O-].NC1=NC=NC2=C1N=CN2[C@@H]1O[C@H](COP(=O)([O-])OP(=O)([O-])[O-])[C@@H](O)[C@H]1O.O=P([O-])([O-])O.[H+]
Status: approved, transport across a membrane, chemically balanced.

Literature: PMID:19416651, PMID:17362200
